Kinetic measurements of one enzymatic reaction
Escherichia coli: 5-(carboxyamino)imidazole ribonucleotide mutase (EC 5.4.99.18), purE (P0AG18). Source: N5-CAIR mutase: role of a CO2 binding site and substrate movement in catalysis (PMID 17298082).
  forward direction

Reaction: PurE + 4-Nitroaminoimidazole ribonucleotide <-> Enzyme-ligand complex (SABIO-RK)